F2R: pathway-derived functional interactions
Reactome functional interaction network. Organism: Homo sapiens.

- F2R acts on [activation, same complex, shared input] GNA11, GNA14, GNA15, GNAQ, GNB1, GNG2.
- F2R acts on [activation] GNA12, GNA13, GNAI1, GNAI2, GNAI3, GNAO1, GNAZ.
- F2R is acted on by [activation, catalysis, same complex, shared input] F2.
- F2R is acted on by [activation] DNM1, DNM2, GRK3.
- F2R is acted on by [catalysis, shared input] CYSLTR1, CYSLTR2.
- F2R is acted on by [expression control] BCL3, SP3, STAT3, TFAP2A.
- F2R is functionally linked, without direction, to [activation, inhibition] SNX1.
- F2R is functionally linked, without direction, to [same complex, shared input] ARRB1, ARRB2, MAPK1, MAPK3, PROC, PROCR, SRC.
- F2R is functionally linked, without direction, to [same complex] F2RL2, ZYX.
- F2R is inhibited by (-) [inhibition] SNX2.